NEK2 (Homo sapiens): relations recorded in Comparative Toxicogenomics Database
Gene-to-gene relations here were derived automatically, often by joining two papers through a shared chemical. They need not mean that one gene acts on the other.

NEK2 has its expression controlled by ESR1 [PMID 18310284]; ESR2 [PMID 18310284]; NOG [PMID 27188386]; TP53 [PMID 15016801, 19363521].
NEK2 is affected by 17beta-estradiol [PMID 19167446, 25210133]; 2,2',4,4'-Tetrabromodiphenyl ether [PMID 31173147]; 2,3,7,8-tetrachlorodibenzodioxine [PMID 11007951, 33387578]; 2,3-dimethoxynaphthalene-1,4-dione [PMID 19031421]; 2-palmitoylglycerol [PMID 37199045]; 5-aza-2'-deoxycytidine [PMID 19363521]; 5-fluorouracil; Copper [PMID 20971185]; MeIQx [PMID 20816883]; N-Nitrosopyrrolidine [PMID 32234424]; PhIP [PMID 16120219]; Resveratrol [PMID 15767336, 19167446]; S-(1,2-dichlorovinyl)-L-cysteine [PMID 35811015]; Selenium [PMID 19244175]; Vitamin E [PMID 19244175]; Zinc deficiency [PMID 18356318]; aflatoxin B1 [PMID 20106945, 32234424]; all-trans-retinoic acid [PMID 33167477]; antimycin A [PMID 33512557]; atrazine [PMID 22378314]; azathioprine [PMID 22623647]; azoxystrobin [PMID 33512557]; benzo[a]pyrene [PMID 16120219, 17942131, 27901495]; benzo[a]pyrene diol epoxide I [PMID 20018196, 20382639]; bicalutamide [PMID 15638997].
NEK2 is affected by bis(2-chloroethyl) sulfide [PMID 25102026]; bisphenol A [PMID 26063408, 29275510]; cadmium atom [PMID 21120746]; calcitriol [PMID 21592394]; capsaicin [PMID 33512557]; cobalt dichloride [PMID 19376846]; copper(II) sulfate [PMID 19549813]; coumestrol [PMID 18310284, 19167446]; cryptolepine [PMID 16120219]; cycloheximide [PMID 11007951]; cyclosporin A [PMID 17942131, 20106945, 21632981, 25562108]; deguelin [PMID 28509438, 33512557]; diallyl trisulfide [PMID 34995734]; dicrotophos [PMID 28302478]; dorsomorphin [PMID 27188386]; etoposide [PMID 16120219]; fenpyroximate [PMID 33512557]; fulvestrant [PMID 19016759]; geraniol [PMID 27683099]; gold molecular entity [PMID 34973136]; hydrogen peroxide [PMID 21179406]; irinotecan [PMID 15956246]; iron dichloride [PMID 35984750]; leflunomide [PMID 19751817, 28988120]; lipopolysaccharide [PMID 35811015].
NEK2 is affected by lucanthone [PMID 21148553]; methyl methanesulfonate [PMID 23649840]; methylparaben [PMID 31745603]; nickel atom [PMID 19031421]; oxaliplatin [PMID 17762391]; palbociclib [PMID 22869556]; paracetamol [PMID 22230336]; phenylmercury acetate [PMID 26272509, 27188386]; phorbol 13-acetate 12-myristate [PMID 19031421]; picoxystrobin [PMID 33512557]; progesterone [PMID 21795739]; propanal [PMID 26079696]; pyrimidifen [PMID 33512557]; quercetin [PMID 21632981]; rotenone [PMID 33512557]; silicon dioxide [PMID 23806026, 25895662, 34973136]; sirolimus [PMID 19016759]; sodium arsenite [PMID 29301061]; succimer [PMID 26378955]; sulforaphane [PMID 31838189]; sunitinib [PMID 31533062]; tebufenpyrad [PMID 33512557]; testosterone [PMID 21592394]; tetrachloroethene [PMID 19031421]; thifluzamide [PMID 33512557].
NEK2 is affected by trichostatin A [PMID 28542535]; troglitazone [PMID 19140230]; valproic acid [PMID 25979313]; zoledronic acid [PMID 24714768].